MNXR196209: R08812

Reaction: curcumin (MNXM1363622) = demethoxycurcumin (MNXM1371659)
Not balanced or not checked.
Compounds:
- curcumin (MNXM1363622; chebi:3962), C21H20O6, charge 0, SMILES COC1=C(O)C=CC(/C=C/C(=O)CC(=O)/C=C/C2=CC(OC)=C(O)C=C2)=C1
- demethoxycurcumin (MNXM1371659; chebi:65737), C20H18O5, charge 0, SMILES COC1=CC(/C=C/C(=O)CC(=O)/C=C/C2=CC=C(O)C=C2)=CC=C1O

The same reaction in each source database:
- ModelSEED rxn15800 (R08812): Demethoxycurcumin = Curcumin
